Regulon: Cobalamin regulon
Organism: Clostridium phytofermentans ISDg
Source: RegPrecise 3
Regulator type: RNA regulatory element
Size: 32 genes in 4 operons
Method: comparative genomics reconstruction; positions are relative to the first gene's start codon
Biological process: Cobalamin biosynthesis
Effector: Adenosylcobalamin
Regulator family: RF00174
Regulog: Cobalamin - Clostridiaceae

Regulated operons:
Operon cobT-cobU-cobS-cobU2-cobC-cbiB-cobD-cbiP-btuR
  Element: AAAATATAATGTAGA... at -429 (score 95.9)
  cobT: Nicotinate-nucleotide--dimethylbenzimidazole phosphoribosyltransferase (EC 2.4.2.21)
  cobU: Adenosylcobinamide-phosphate guanylyltransferase (EC 2.7.7.62)
  cobS: Cobalamin synthase
  cobU2: cobalamin biosynthesis protein CobU, putative, truncation
  cobC: Alpha-ribazole-5'-phosphate phosphatase (EC 3.1.3.73)
  cbiB: Adenosylcobinamide-phosphate synthase
  cobD: L-threonine 3-O-phosphate decarboxylase (EC 4.1.1.81)
  cbiP: Cobyric acid synthase
  btuR: Cob(I)alamin adenosyltransferase (EC 2.5.1.17)
Operon btuF-btuC-btuD
  Element: AATAATTGCGACCAT... at -401 (score 107.9)
  btuF: Vitamin B12 ABC transporter, B12-binding component BtuF
  btuC: Vitamin B12 ABC transporter, permease component BtuC
  btuD: Vitamin B12 ABC transporter, ATPase component BtuD
Operon cbiQ-cbiO-cbiM-cbiN-cbiK
  Element: GAAGTTGGGTGCAAT... at -371 (score 50.2)
  cbiQ: Transmembrane component CbiQ of energizing module of cobalt ECF transporter
  cbiO: ATPase component CbiO of energizing module of cobalt ECF transporter
  cbiM: Substrate-specific component CbiM of cobalt ECF transporter
  cbiN: Additional substrate-specific component CbiN of cobalt ECF transporter
  cbiK: Sirohydrochlorin cobaltochelatase CbiK (EC 4.99.1.3)
Operon hemA-cysG3-hemC-cobA-hemD-hemB-hemL-cbiD-cbiL-cbiF-cbiG-cbiH-cbiJ-cbiA-btuR-cbiC
  Element: ACAATTTAGATCTTT... at -362 (score 109.4)
  hemA: Glutamyl-tRNA reductase (EC 1.2.1.70)
  cysG3: Siroheme synthase / Precorrin-2 oxidase (EC 1.3.1.76)
  hemC: Porphobilinogen deaminase (EC 2.5.1.61)
  cobA-hemD: Uroporphyrinogen-III methyltransferase (EC 2.1.1.107) / Uroporphyrinogen-III synthase (EC 4.2.1.75)
  hemB: Porphobilinogen synthase (EC 4.2.1.24)
  hemL: Glutamate-1-semialdehyde aminotransferase (EC 5.4.3.8)
  cbiD: Cobalt-precorrin-6 synthase, anaerobic
  cbiL: Cobalt-precorrin-2 C20-methyltransferase (EC 2.1.1.130)
  cbiF: Cobalt-precorrin-4 C11-methyltransferase (EC 2.1.1.133)
  cbiG: Cobalamin biosynthesis protein CbiG
  cbiH: Cobalt-precorrin-3b C17-methyltransferase
  cbiJ: Cobalt-precorrin-6x reductase (EC 1.3.1.54)
  cbiA: Cobyrinic acid A,C-diamide synthase
  btuR: Cob(I)alamin adenosyltransferase (EC 2.5.1.17)
  cbiC: Cobalt-precorrin-8x methylmutase (EC 5.4.1.2)
